Organism: Homo sapiens

Complexes listed under this subunit:
- Nogo-potassium channel complex: KCNA2, CNTNAP1, KCNA1, [this subunit] [CORUM, Compleat; PMID 14592966]

Subunit: RTN4